MNXR151510: [heparan sulfate]-glucosamine N-sulfotransferase

Reaction: adenosine 3',5'-bisphosphate + Heparin = 3'-phosphoadenylyl sulfate + N-Desulfoheparin
Not balanced or not checked.
Compounds:
- adenosine 3',5'-bisphosphate (MNXM1103458; chebi:58343), C10H11N5O10P2, charge -4, SMILES NC1=NC=NC2=C1N=CN2[C@@H]1O[C@H](COP(=O)([O-])[O-])[C@@H](OP(=O)([O-])[O-])[C@H]1O
- Heparin (MNXM727240; sabiorkM:5060), C26H40N2O36S5*2, charge 0, SMILES [*]O[C@H]1[C@H](O)[C@@H](OS(=O)(=O)O)[C@H](O[C@H]2[C@H](OS(=O)(=O)O)[C@@H](NS(=O)(=O)O)[C@@H](O[C@H]3[C@H](O)[C@@H](OS(=O)(=O)O)[C@H](O[C@H]4[C@H](O)[C@@H](NC(C)=O)C([*])O[C@@H]4COS(=O)(=O)O)O[C@@H]3C(=O)O)O[C@@H]2CO)O[C@H]1C(=O)O
- 3'-phosphoadenylyl sulfate (MNXM1104555; chebi:58339), C10H11N5O13P2S, charge -4, SMILES NC1=NC=NC2=C1N=CN2[C@@H]1O[C@H](COP(=O)([O-])OS(=O)(=O)[O-])[C@@H](OP(=O)([O-])[O-])[C@H]1O
- N-Desulfoheparin (MNXM739063; sabiorkM:6203), C12H19NO17S2*2, charge 0, SMILES [*]OC1OC(COS(=O)(=O)O)C(OC2OC(C(=O)O)C(O[*])C(O)C2OS(=O)(=O)O)C(O)C1N
EC numbers: 2.8.2.8 ([heparan sulfate]-glucosamine N-sulfotransferase)

The same reaction in each source database:
- SABIO-RK 2112: 3'-Phosphoadenylyl sulfate + N-Desulfoheparin = Adenosine 3',5'-bisphosphate + Heparin
